FANCI/FANCD2  (FANCI/FANCD2)
Signalling relations curated in SPIKE. Organism: Homo sapiens.
FANCD2 has a paralog, FANCI. FANCI and FANCD2 form the "ID" complex that loads onto chromatin after DNA damage. 

Dev Cell. 2007 May;12(5):661-2

- Complex with members: FANCI, FANCD2